Tetradecanoylphorbol Acetate (part 12 of 18)
Homo sapiens, Comparative Toxicogenomics Database, MeSH D013755

- epigallocatechin gallate inhibits the reaction [Tetradecanoylphorbol Acetate results in increased expression of RELA protein] (PMID 26187476)
- eriodictyol inhibits the reaction [Tetradecanoylphorbol Acetate results in increased phosphorylation of RELA protein] (PMID 20438634)
- evodiamine inhibits the reaction [Tetradecanoylphorbol Acetate results in increased activity of RELA protein] (PMID 15710601)
- Fenretinide inhibits the reaction [Tetradecanoylphorbol Acetate results in increased activity of RELA protein] (PMID 16230421)
- fisetin inhibits the reaction [[Tetradecanoylphorbol Acetate co-treated with Calcimycin] affects the localization of and results in increased activity of RELA protein] (PMID 18958421)
- galangin inhibits the reaction [[Tetradecanoylphorbol Acetate co-treated with Calcimycin] affects the localization of RELA protein] (PMID 23535185)
- gallocatechol inhibits the reaction [Tetradecanoylphorbol Acetate results in increased expression of RELA protein] (PMID 26187476)
- Glucosamine analog inhibits the reaction [Tetradecanoylphorbol Acetate results in increased expression of RELA protein] (PMID 19375915)
- Glucosamine inhibits the reaction [Tetradecanoylphorbol Acetate results in increased expression of RELA protein] (PMID 17498959)
- Go 6976 inhibits the reaction [Tetradecanoylphorbol Acetate affects the localization of RELA protein] (PMID 20152819, 21354279)
- [Graphite analog co-treated with Tetradecanoylphorbol Acetate] results in increased phosphorylation of RELA protein (PMID 25446327)
- hydroquinone inhibits the reaction [Tetradecanoylphorbol Acetate results in increased expression of and affects the localization of RELA protein] (PMID 16928326)
- indole-3-carbinol inhibits the reaction [Tetradecanoylphorbol Acetate results in increased activity of RELA protein] (PMID 15811958)
- kaempferol inhibits the reaction [Tetradecanoylphorbol Acetate results in increased phosphorylation of RELA protein] (PMID 20438634)
- kahweol acetate inhibits the reaction [Tetradecanoylphorbol Acetate results in increased expression of RELA protein] (PMID 30590137)
- lonafarnib inhibits the reaction [Tetradecanoylphorbol Acetate results in increased activity of RELA protein] (PMID 15090542)
- Luteolin analog inhibits the reaction [Tetradecanoylphorbol Acetate affects the localization of RELA protein] (PMID 30133131)
- Melitten inhibits the reaction [Tetradecanoylphorbol Acetate results in increased localization of RELA protein] (PMID 20082219)
- myricetin inhibits the reaction [[Tetradecanoylphorbol Acetate co-treated with Calcimycin] affects the localization of and results in increased activity of RELA protein] (PMID 18958421)
- oleuropein inhibits the reaction [Tetradecanoylphorbol Acetate results in increased localization of and results in increased activity of RELA protein] (PMID 22595400)
- piperine inhibits the reaction [Tetradecanoylphorbol Acetate affects the localization of RELA protein] (PMID 21354279)
- piperine inhibits the reaction [Tetradecanoylphorbol Acetate results in increased phosphorylation of RELA protein] (PMID 21354279)
- Plant Extracts inhibits the reaction [[Tetradecanoylphorbol Acetate co-treated with Calcimycin] affects the localization of RELA protein] (PMID 19665545)
- Plant Extracts inhibits the reaction [Tetradecanoylphorbol Acetate results in increased expression of and results in increased activity of RELA protein] (PMID 22634262)
- platyconic acid inhibits the reaction [Tetradecanoylphorbol Acetate results in increased phosphorylation of RELA protein] (PMID 25590691)
- pregna-4,17-diene-3,16-dione inhibits the reaction [Tetradecanoylphorbol Acetate results in increased activity of RELA protein] (PMID 15322087)
- pyrazolanthrone inhibits the reaction [Tetradecanoylphorbol Acetate affects the localization of RELA protein] (PMID 30133131)
- pyrrolidine dithiocarbamic acid inhibits the reaction [Tetradecanoylphorbol Acetate results in increased activity of RELA protein] (PMID 17767925)
- Quercetin inhibits the reaction [[Tetradecanoylphorbol Acetate co-treated with Calcimycin] affects the localization of and results in increased activity of RELA protein] (PMID 18958421)
- Quercetin inhibits the reaction [[Tetradecanoylphorbol Acetate co-treated with Calcimycin] affects the localization of RELA protein] (PMID 17588137)
- Quercetin inhibits the reaction [Tetradecanoylphorbol Acetate results in increased localization of and results in increased activity of RELA protein] (PMID 22595400)
- Quercetin inhibits the reaction [Tetradecanoylphorbol Acetate results in increased phosphorylation of RELA protein] (PMID 20438634)
- RELA protein affects the reaction [Tetradecanoylphorbol Acetate results in increased expression of STS protein] (PMID 26220752)
- Resveratrol inhibits the reaction [[Tetradecanoylphorbol Acetate co-treated with Calcimycin] affects the localization of RELA protein] (PMID 19416633)
- Resveratrol inhibits the reaction [Tetradecanoylphorbol Acetate results in increased localization of and results in increased activity of RELA protein] (PMID 22595400)
- scoparone inhibits the reaction [Tetradecanoylphorbol Acetate affects the localization of RELA protein] (PMID 16376386)
- scoparone inhibits the reaction [Tetradecanoylphorbol Acetate results in increased activity of RELA protein] (PMID 16376386)
- shogaol analog inhibits the reaction [Tetradecanoylphorbol Acetate results in increased phosphorylation of RELA protein] (PMID 23899529)
- Tetradecanoylphorbol Acetate affects the localization of and results in increased activity of RELA protein (PMID 20206692)
- Tetradecanoylphorbol Acetate affects the localization of and results in increased phosphorylation of RELA protein (PMID 20152819)
- [Tetradecanoylphorbol Acetate co-treated with Calcimycin] affects the localization of and results in increased activity of RELA protein (PMID 18958421)
- [Tetradecanoylphorbol Acetate co-treated with Calcimycin] affects the localization of RELA protein (PMID 17588137, 19416633, 19665545)
- [Tetradecanoylphorbol Acetate co-treated with Calcimycin] inhibits the reaction [semaglutide inhibits the reaction [Lipopolysaccharides results in increased phosphorylation of RELA protein]] (PMID 36075570)
- Tetradecanoylphorbol Acetate results in increased expression of and affects the localization of RELA protein (PMID 16928326)
- Tetradecanoylphorbol Acetate results in increased expression of and results in increased activity of RELA protein (PMID 22634262)
- Tetradecanoylphorbol Acetate results in increased localization of and results in increased activity of RELA protein (PMID 22595400)
- Tetradecanoylphorbol Acetate results in increased phosphorylation of and affects the localization of RELA protein (PMID 25540590)
- withaferin A inhibits the reaction [Tetradecanoylphorbol Acetate results in increased phosphorylation of RELA protein] (PMID 20438634)
- [Zinc co-treated with Tetradecanoylphorbol Acetate] affects the expression of RGCC mRNA (PMID 16979875)
- [Zinc co-treated with Tetradecanoylphorbol Acetate] affects the expression of RGS11 mRNA (PMID 16979875)
- [Zinc co-treated with Tetradecanoylphorbol Acetate] affects the expression of RGS13 mRNA (PMID 16979875)
- pyrrolidine dithiocarbamic acid inhibits the reaction [[Tetradecanoylphorbol Acetate co-treated with Ionomycin] results in increased expression of RHOG mRNA] (PMID 15477007)
- [Tetradecanoylphorbol Acetate co-treated with Ionomycin] results in increased expression of RHOG mRNA (PMID 15477007)
- pyrrolidine dithiocarbamic acid inhibits the reaction [[Tetradecanoylphorbol Acetate co-treated with Ionomycin] results in decreased expression of RNASET2 mRNA] (PMID 15477007)
- [Tetradecanoylphorbol Acetate co-treated with Ionomycin] results in decreased expression of RNASET2 mRNA (PMID 15477007)
- TRIM7 mutant form inhibits the reaction [Tetradecanoylphorbol Acetate results in increased expression of RNF187 protein] (PMID 25851810)
- Benzofurans analog inhibits the reaction [Tetradecanoylphorbol Acetate results in increased phosphorylation of RPS6KB1 protein] (PMID 30696844)
- Dexamethasone inhibits the reaction [Tetradecanoylphorbol Acetate results in increased phosphorylation of RPS6KB1 protein] (PMID 30696844)
- CRT 0066101 inhibits the reaction [Tetradecanoylphorbol Acetate results in increased expression of RUNX2 protein] (PMID 37562720)
- benzyloxycarbonylleucyl-leucyl-leucine aldehyde inhibits the reaction [Tetradecanoylphorbol Acetate results in decreased degradation of RXRA protein] (PMID 12970875)
- Atrazine inhibits the reaction [Tetradecanoylphorbol Acetate results in increased expression of S100A4 mRNA] (PMID 24211529)
- [Zinc co-treated with Tetradecanoylphorbol Acetate] affects the expression of S100P mRNA (PMID 16979875)
- pyrrolidine dithiocarbamic acid inhibits the reaction [[Tetradecanoylphorbol Acetate co-treated with Ionomycin] results in decreased expression of SART1 mRNA] (PMID 15477007)
- [Tetradecanoylphorbol Acetate co-treated with Ionomycin] results in decreased expression of SART1 mRNA (PMID 15477007)
- [2-acetyltributylcitrate co-treated with Tetradecanoylphorbol Acetate] results in increased expression of SCD1 mRNA (PMID 37055963)
- [Dibutyl Phthalate co-treated with Tetradecanoylphorbol Acetate] results in increased expression of SCLY protein (PMID 30218697)
- GW280264X inhibits the reaction [Tetradecanoylphorbol Acetate results in increased secretion of SDC1 protein] (PMID 19875451)
- N-((2-(hydroxyaminocarbonyl)methyl)-4-methylpentanoyl)-3-(2'-naphthyl)alanylalanine, 2-aminoethylamide inhibits the reaction [Tetradecanoylphorbol Acetate results in increased secretion of SDC1 protein] (PMID 19875451, 26852939)
- Tetradecanoylphorbol Acetate affects the localization of and results in increased cleavage of and results in increased secretion of SDC1 protein (PMID 19875451)
- GW280264X inhibits the reaction [Tetradecanoylphorbol Acetate results in increased secretion of SDC4 protein] (PMID 19875451)
- N-((2-(hydroxyaminocarbonyl)methyl)-4-methylpentanoyl)-3-(2'-naphthyl)alanylalanine, 2-aminoethylamide inhibits the reaction [Tetradecanoylphorbol Acetate results in increased secretion of SDC4 protein] (PMID 19875451)
- Tetradecanoylphorbol Acetate affects the localization of and results in increased cleavage of and results in increased secretion of SDC4 protein (PMID 19875451)
- adenosine-3',5'-cyclic phosphorothioate inhibits the reaction [Tetradecanoylphorbol Acetate results in increased expression of SELE protein] (PMID 8780174)
- [Colforsin co-treated with Rolipram] inhibits the reaction [Tetradecanoylphorbol Acetate results in increased expression of SELE protein] (PMID 8780174)
- fulvic acid inhibits the reaction [[Tetradecanoylphorbol Acetate co-treated with Calcimycin] results in increased expression of SELL mRNA] (PMID 21331654)
- [Tetradecanoylphorbol Acetate co-treated with Calcimycin] results in increased expression of SELL mRNA (PMID 21331654)
- [Tetradecanoylphorbol Acetate co-treated with Arsenic Trioxide] results in increased expression of SEM1 mRNA (PMID 18922899)
- [indirubin-3'-monoxime co-treated with Tetradecanoylphorbol Acetate] results in increased expression of SERPINE1 mRNA (PMID 18958680)
- [sodium arsenite co-treated with Tetradecanoylphorbol Acetate] results in increased secretion of SERPINE1 protein (PMID 35001170)
- pyrrolidine dithiocarbamic acid inhibits the reaction [[Tetradecanoylphorbol Acetate co-treated with Ionomycin] results in decreased expression of SF3B4 mRNA] (PMID 15477007)
- [Tetradecanoylphorbol Acetate co-treated with Ionomycin] results in decreased expression of SF3B4 mRNA (PMID 15477007)
- [Zinc co-treated with Tetradecanoylphorbol Acetate] affects the expression of SHANK2 mRNA (PMID 16979875)
- [Zinc co-treated with Tetradecanoylphorbol Acetate] affects the expression of SIGLEC6 mRNA (PMID 16979875)
- [bathocuproine sulfonate co-treated with pyrrolidine dithiocarbamic acid] inhibits the reaction [[Tetradecanoylphorbol Acetate co-treated with Ionomycin] results in increased expression of SLA mRNA] (PMID 15477007)
- pyrrolidine dithiocarbamic acid inhibits the reaction [[Tetradecanoylphorbol Acetate co-treated with Ionomycin] results in increased expression of SLA mRNA] (PMID 15477007)
- [Tetradecanoylphorbol Acetate co-treated with Ionomycin] results in increased expression of SLA mRNA (PMID 15477007)
- pyrrolidine dithiocarbamic acid inhibits the reaction [[Tetradecanoylphorbol Acetate co-treated with Ionomycin] results in increased expression of SLC3A2 mRNA] (PMID 15477007)
- [Tetradecanoylphorbol Acetate co-treated with Ionomycin] results in increased expression of SLC3A2 mRNA (PMID 15477007)
- Tetradecanoylphorbol Acetate promotes the reaction [SLC5A6 protein results in increased transport of Biotin] (PMID 15561972)
- [Tretinoin co-treated with Tetradecanoylphorbol Acetate] results in increased expression of SLC6A3 protein (PMID 24101030)
- 2-(2-amino-3-methoxyphenyl)-4H-1-benzopyran-4-one inhibits the reaction [Tetradecanoylphorbol Acetate results in increased expression of SNAI1 protein] (PMID 25656647)
- 2-(4-morpholinyl)-8-phenyl-4H-1-benzopyran-4-one inhibits the reaction [Tetradecanoylphorbol Acetate results in increased expression of SNAI1 protein] (PMID 25656647)
- 3-(4-methylphenylsulfonyl)-2-propenenitrile inhibits the reaction [Tetradecanoylphorbol Acetate results in increased expression of SNAI1 protein] (PMID 25656647)
- antroquinonol inhibits the reaction [Tetradecanoylphorbol Acetate results in increased expression of SNAI1 protein] (PMID 25656647)
- Curcumin inhibits the reaction [Tetradecanoylphorbol Acetate results in increased expression of SNAI1 protein] (PMID 25656647)
- [Zinc co-treated with Tetradecanoylphorbol Acetate] affects the expression of SOCS2 mRNA (PMID 16979875)
- 2-(1-(3-dimethylaminopropyl)-5-methoxyindol-3-yl)-3-(1H-indol-3-yl)maleimide inhibits the reaction [Tetradecanoylphorbol Acetate results in increased expression of SOCS3 protein] (PMID 23782265)
- Tetradecanoylphorbol Acetate promotes the reaction [Glucose deficiency results in decreased expression of and results in increased degradation of SOD1 protein] (PMID 17309078)
- 2-(1-(3-dimethylaminopropyl)-5-methoxyindol-3-yl)-3-(1H-indol-3-yl)maleimide inhibits the reaction [Tetradecanoylphorbol Acetate results in increased expression of SOD2 mRNA] (PMID 21705328)
- 2-(1-(3-dimethylaminopropyl)-5-methoxyindol-3-yl)-3-(1H-indol-3-yl)maleimide inhibits the reaction [Tetradecanoylphorbol Acetate results in increased expression of SOD2 protein] (PMID 21705328)
- 4-(2-aminoethyl)benzenesulfonylfluoride inhibits the reaction [Tetradecanoylphorbol Acetate results in increased expression of SOD2 mRNA] (PMID 10601319)
- benzyloxycarbonylleucyl-leucyl-leucine aldehyde inhibits the reaction [Tetradecanoylphorbol Acetate results in increased activity of SOD2 protein] (PMID 12161520)
- benzyloxycarbonylleucyl-leucyl-leucine aldehyde inhibits the reaction [Tetradecanoylphorbol Acetate results in increased expression of SOD2 mRNA] (PMID 12161520)
- bisindolylmaleimide I inhibits the reaction [Tetradecanoylphorbol Acetate results in increased expression of SOD2 mRNA] (PMID 15330761)
- bisindolylmaleimide I inhibits the reaction [Tetradecanoylphorbol Acetate results in increased expression of SOD2 protein] (PMID 15330761)
- bisindolylmaleimide inhibits the reaction [Tetradecanoylphorbol Acetate results in increased expression of SOD2 mRNA] (PMID 10601319, 21705328)
- bisindolylmaleimide inhibits the reaction [Tetradecanoylphorbol Acetate results in increased expression of SOD2 protein] (PMID 21705328)
- Cycloheximide promotes the reaction [Tetradecanoylphorbol Acetate results in increased expression of SOD2 mRNA] (PMID 15330761, 8037686)
- diphenyleneiodonium inhibits the reaction [Tetradecanoylphorbol Acetate results in increased expression of SOD2 mRNA] (PMID 10601319, 21705328)
- Go 6976 inhibits the reaction [Tetradecanoylphorbol Acetate results in increased expression of SOD2 mRNA] (PMID 21705328)
- Go 6976 inhibits the reaction [Tetradecanoylphorbol Acetate results in increased expression of SOD2 protein] (PMID 21705328)
- [indirubin-3'-monoxime co-treated with Tetradecanoylphorbol Acetate] results in decreased expression of SOD2 mRNA (PMID 18958680)
- rottlerin inhibits the reaction [Tetradecanoylphorbol Acetate results in increased expression of SOD2 mRNA] (PMID 21705328)
- rottlerin inhibits the reaction [Tetradecanoylphorbol Acetate results in increased expression of SOD2 protein] (PMID 21705328)
- SN50 peptide inhibits the reaction [Tetradecanoylphorbol Acetate results in increased activity of SOD2 protein] (PMID 12161520)
- SN50 peptide inhibits the reaction [Tetradecanoylphorbol Acetate results in increased expression of SOD2 mRNA] (PMID 12161520)
- SOD2 protein results in decreased susceptibility to [Tetradecanoylphorbol Acetate co-treated with Ionomycin] (PMID 22429591)
- Tetradecanoylphorbol Acetate inhibits the reaction [12-deoxyphorbolphenylacetate-20-acetate results in increased expression of SOD2 mRNA] (PMID 9852137)
- Tetradecanoylphorbol Acetate inhibits the reaction [Paclitaxel results in increased expression of SOD2 mRNA] (PMID 9852137)
- Tetradecanoylphorbol Acetate inhibits the reaction [Tetradecanoylphorbol Acetate results in increased expression of SOD2 mRNA] (PMID 9852137)
- Tetradecanoylphorbol Acetate inhibits the reaction [thymeleatoxin results in increased expression of SOD2 mRNA] (PMID 9852137)
- Tetradecanoylphorbol Acetate inhibits the reaction [Vinblastine results in increased expression of SOD2 mRNA] (PMID 9852137)
- Tetradecanoylphorbol Acetate inhibits the reaction [Vincristine results in increased expression of SOD2 mRNA] (PMID 9852137)
- Tetradecanoylphorbol Acetate promotes the reaction [Cycloheximide results in increased expression of SOD2 mRNA] (PMID 15330761)
- Tetradecanoylphorbol Acetate promotes the reaction [[SP1 protein binds to SOD2 promoter] which results in increased expression of SOD2 mRNA] (PMID 10669635, 10669635)
- [Tetradecanoylphorbol Acetate results in increased abundance of Reactive Oxygen Species] which results in increased abundance of SOD2 (PMID 21705328)
- Tetradecanoylphorbol Acetate results in increased activity of and results in increased expression of SOD2 protein (PMID 17309078)
- [Tetradecanoylphorbol Acetate results in increased expression of TNF] which results in increased expression of SOD2 (PMID 10769695)
- U 0126 inhibits the reaction [Tetradecanoylphorbol Acetate results in increased expression of and results in increased activity of SOD2 protein] (PMID 17309078)
- U 0126 inhibits the reaction [Tetradecanoylphorbol Acetate results in increased expression of SOD2 mRNA] (PMID 17309078)
- [Tetradecanoylphorbol Acetate co-treated with Calcimycin] affects the localization of SP1 protein (PMID 24244623)
- Bezafibrate inhibits the reaction [Tetradecanoylphorbol Acetate results in increased expression of SPP1 mRNA] (PMID 17360982)
- Bezafibrate inhibits the reaction [Tetradecanoylphorbol Acetate results in increased expression of SPP1 protein] (PMID 17360982)
- CRT 0066101 inhibits the reaction [Tetradecanoylphorbol Acetate results in increased expression of SPP1 protein] (PMID 37562720)
- fenofibric acid inhibits the reaction [Tetradecanoylphorbol Acetate results in increased expression of SPP1 mRNA] (PMID 17360982)
- GW 9578 inhibits the reaction [Tetradecanoylphorbol Acetate results in increased expression of SPP1 mRNA] (PMID 17360982)
- pirinixic acid inhibits the reaction [Tetradecanoylphorbol Acetate results in increased expression of SPP1 mRNA] (PMID 17360982)
- pirinixic acid inhibits the reaction [Tetradecanoylphorbol Acetate results in increased expression of SPP1 protein] (PMID 17360982)
- Troglitazone inhibits the reaction [Tetradecanoylphorbol Acetate results in increased expression of SPP1 mRNA] (PMID 11426586)
- [Zinc co-treated with Tetradecanoylphorbol Acetate] affects the expression of SPP1 mRNA (PMID 16979875)
- [Tetradecanoylphorbol Acetate co-treated with Arsenic Trioxide] results in increased expression of SPRR2A mRNA (PMID 18922899)
- AG 1879 inhibits the reaction [Tetradecanoylphorbol Acetate results in increased phosphorylation of SRC protein] (PMID 34144024)
- dorsomorphin promotes the reaction [Tetradecanoylphorbol Acetate results in increased cleavage of SREBF2 protein] (PMID 29499335)
- Metformin inhibits the reaction [Tetradecanoylphorbol Acetate results in increased cleavage of SREBF2 protein] (PMID 29499335)
- [bathocuproine sulfonate co-treated with pyrrolidine dithiocarbamic acid] inhibits the reaction [[Tetradecanoylphorbol Acetate co-treated with Ionomycin] results in increased expression of SRPRA mRNA] (PMID 15477007)
- [Tetradecanoylphorbol Acetate co-treated with Ionomycin] results in increased expression of SRPRA mRNA (PMID 15477007)
- diphenyleneiodonium inhibits the reaction [Tetradecanoylphorbol Acetate results in increased phosphorylation of STAT3 protein] (PMID 20523355)
- [Tetradecanoylphorbol Acetate co-treated with bisphenol A] results in decreased phosphorylation of STAT3 protein (PMID 25128825)
- diphenyleneiodonium inhibits the reaction [Tetradecanoylphorbol Acetate results in increased phosphorylation of STAT5A protein] (PMID 20523355)
- prolinedithiocarbamate inhibits the reaction [Tetradecanoylphorbol Acetate results in increased expression of STS protein] (PMID 26220752)
- STS protein affects the reaction [Estrogens, Conjugated (USP) promotes the reaction [Tetradecanoylphorbol Acetate results in increased expression of TFF1 mRNA]] (PMID 31217279)
- STS protein affects the reaction [Tetradecanoylphorbol Acetate results in increased secretion of Estradiol] (PMID 26220752)
- Tetradecanoylphorbol Acetate results in increased expression of and results in increased activity of STS protein (PMID 26220752, 31217279)
- Staurosporine inhibits the reaction [Tetradecanoylphorbol Acetate affects the localization of SYNCRIP protein] (PMID 19331829)
- [Zinc co-treated with Tetradecanoylphorbol Acetate] affects the expression of TAF15 mRNA (PMID 16979875)
- [2,4,5,2',4',5'-hexachlorobiphenyl co-treated with Tetradecanoylphorbol Acetate] results in decreased expression of TERF1 mRNA (PMID 26330309)
- [3,4,5,3',4'-pentachlorobiphenyl co-treated with Tetradecanoylphorbol Acetate] results in decreased expression of TERF1 mRNA (PMID 26330309)
- 2,4,5,2',4',5'-hexachlorobiphenyl affects the reaction [Tetradecanoylphorbol Acetate results in increased expression of TERF2 mRNA] (PMID 26330309)
- 2,4,5,2',4',5'-hexachlorobiphenyl promotes the reaction [Tetradecanoylphorbol Acetate results in decreased activity of TERT protein] (PMID 26330309)
- 3,4,5,3',4'-pentachlorobiphenyl promotes the reaction [Tetradecanoylphorbol Acetate results in decreased activity of TERT protein] (PMID 26330309)
- Tetradecanoylphorbol Acetate inhibits the reaction [Erlotinib Hydrochloride inhibits the reaction [TFAP2A protein binds to ULBP1 promoter]] (PMID 21499124, 21951556)
- Tetradecanoylphorbol Acetate inhibits the reaction [Gefitinib inhibits the reaction [TFAP2A protein binds to ULBP1 promoter]] (PMID 21499124, 21951556)
- 2-(1-(3-dimethylaminopropyl)-5-methoxyindol-3-yl)-3-(1H-indol-3-yl)maleimide inhibits the reaction [Tetradecanoylphorbol Acetate promotes the reaction [benz(a)anthracene results in increased expression of TFF1 mRNA]] (PMID 22643241)
- 2-(1-(3-dimethylaminopropyl)-5-methoxyindol-3-yl)-3-(1H-indol-3-yl)maleimide inhibits the reaction [Tetradecanoylphorbol Acetate promotes the reaction [benz(a)anthracene results in increased expression of TFF1 protein]] (PMID 22643241)
- bisindolylmaleimide I inhibits the reaction [Tetradecanoylphorbol Acetate promotes the reaction [benz(a)anthracene results in increased expression of TFF1 mRNA]] (PMID 22643241)
- bisindolylmaleimide I inhibits the reaction [Tetradecanoylphorbol Acetate promotes the reaction [benz(a)anthracene results in increased expression of TFF1 protein]] (PMID 22643241)
- Estrogens, Conjugated (USP) promotes the reaction [Tetradecanoylphorbol Acetate results in increased expression of TFF1 mRNA] (PMID 31217279)
- Fulvestrant inhibits the reaction [Tetradecanoylphorbol Acetate promotes the reaction [benz(a)anthracene results in increased expression of TFF1 mRNA]] (PMID 22643241)
- Go 6976 inhibits the reaction [Tetradecanoylphorbol Acetate promotes the reaction [benz(a)anthracene results in increased expression of TFF1 mRNA]] (PMID 22643241)
- Tetradecanoylphorbol Acetate promotes the reaction [benz(a)anthracene results in increased expression of TFF1 mRNA] (PMID 22643241)
- Tetradecanoylphorbol Acetate promotes the reaction [benz(a)anthracene results in increased expression of TFF1 protein] (PMID 22643241)
- catechol inhibits the reaction [Tetradecanoylphorbol Acetate results in increased expression of TFRC protein] (PMID 12749906)
- hydroquinone inhibits the reaction [Tetradecanoylphorbol Acetate results in increased expression of TFRC protein] (PMID 12749906)
- [bisphenol A co-treated with Tetradecanoylphorbol Acetate] results in decreased expression of TGFB1 mRNA (PMID 25128825)
- [bisphenol A co-treated with Tetradecanoylphorbol Acetate] results in decreased expression of TGFB1 protein (PMID 25128825)
- [Dibutyl Phthalate co-treated with Tetradecanoylphorbol Acetate] results in decreased expression of TGFB1 protein (PMID 30218697)
- Fulvestrant inhibits the reaction [[bisphenol A co-treated with Tetradecanoylphorbol Acetate] results in decreased expression of TGFB1 protein] (PMID 25128825)
- [Tetradecanoylphorbol Acetate co-treated with Ionomycin] results in increased expression of TGFB1 mRNA (PMID 18434080)
- [Zinc co-treated with Tetradecanoylphorbol Acetate] affects the expression of TGFB1 mRNA (PMID 16979875)
- [Zinc co-treated with Tetradecanoylphorbol Acetate] affects the expression of TGFB2 mRNA (PMID 16979875)
- [Tretinoin co-treated with Tetradecanoylphorbol Acetate] results in increased expression of TH protein (PMID 24101030)
- [Zinc co-treated with Tetradecanoylphorbol Acetate] affects the expression of THPO mRNA (PMID 16979875)
- [Zinc co-treated with Tetradecanoylphorbol Acetate] affects the expression of TIMM17A mRNA (PMID 16979875)
- Quercetin promotes the reaction [Tetradecanoylphorbol Acetate results in increased expression of TIMP1 mRNA] (PMID 11414687)
- Troglitazone inhibits the reaction [Tetradecanoylphorbol Acetate results in increased expression of TIMP1 mRNA] (PMID 18155510)
- [epigallocatechin gallate co-treated with gallocatechol co-treated with epicatechin gallate co-treated with Catechin analog] inhibits the reaction [Tetradecanoylphorbol Acetate results in increased expression of TLR4 protein] (PMID 26187476)
- gallocatechol inhibits the reaction [Tetradecanoylphorbol Acetate results in increased expression of TLR4 protein] (PMID 26187476)
- [Zinc co-treated with Tetradecanoylphorbol Acetate] affects the expression of TLR6 mRNA (PMID 16979875)
- [Zinc co-treated with Tetradecanoylphorbol Acetate] affects the expression of TNC mRNA (PMID 16979875)
- 1,3-dimethylthiourea inhibits the reaction [Tetradecanoylphorbol Acetate results in increased expression of TNF mRNA] (PMID 16091123)
- 1,3-dimethylthiourea inhibits the reaction [Tetradecanoylphorbol Acetate results in increased expression of TNF protein] (PMID 16091123)
- 3,3',4,5'-tetrahydroxystilbene inhibits the reaction [[Tetradecanoylphorbol Acetate co-treated with Calcimycin] results in increased expression of TNF mRNA] (PMID 23426871)
- 3,3',4,5'-tetrahydroxystilbene inhibits the reaction [[Tetradecanoylphorbol Acetate co-treated with Calcimycin] results in increased secretion of TNF protein] (PMID 23426871)
- 4-(4-fluorophenyl)-2-(4-hydroxyphenyl)-5-(4-pyridyl)imidazole inhibits the reaction [[Graphite analog co-treated with Tetradecanoylphorbol Acetate] results in increased expression of TNF protein] (PMID 25446327)
- 4'-hydroxydiclofenac affects the reaction [[Ionomycin co-treated with Tetradecanoylphorbol Acetate] results in increased secretion of TNF protein] (PMID 29777833)
- alpha-Tocopherol inhibits the reaction [Tetradecanoylphorbol Acetate results in increased secretion of TNF protein] (PMID 19135038)
- Amiodarone inhibits the reaction [[Ionomycin co-treated with Tetradecanoylphorbol Acetate] results in increased expression of TNF protein] (PMID 25073960)
- beta Carotene affects the reaction [Tetradecanoylphorbol Acetate results in increased secretion of TNF protein] (PMID 19135038)
- [bisphenol A co-treated with Tetradecanoylphorbol Acetate] results in increased expression of and results in increased secretion of TNF protein (PMID 25128825)
- [bisphenol A co-treated with Tetradecanoylphorbol Acetate] results in increased expression of TNF mRNA (PMID 25128825)
- butein inhibits the reaction [Tetradecanoylphorbol Acetate results in increased expression of TNF protein] (PMID 20696233)
- [Calcimycin co-treated with Tetradecanoylphorbol Acetate] results in increased expression of TNF mRNA (PMID 21515303)
- [Calcimycin co-treated with Tetradecanoylphorbol Acetate] results in increased secretion of TNF protein (PMID 21515303)
- Ceftaroline inhibits the reaction [[Tetradecanoylphorbol Acetate co-treated with Tobacco Smoke Pollution] results in increased secretion of TNF protein] (PMID 28720485)
